Pathway figure: Efficient Synthesis of Fluoren-9-ones by the Palladium-Catalyzed Annulation of Arynes by 2-Haloarenecarboxaldehydes
Paper: Efficient Synthesis of Fluoren-9-ones by the Palladium-Catalyzed Annulation of Arynes by 2-Haloarenecarboxaldehydes. Jesse P. Waldo, et al. J Org Chem. ;73(17):6679-6685. PMC3775716, F3

Caption: Based on previously reported palladium-catalyzed annulations of alkynes, particularly the synthesis of indenones by the palladium-catalyzed coupling of internal alkynes with 2-haloarenecarboxaldehydes, we propose that this fluorenone synthesis proceeds through one or more of several possible pathways shown in . One possible pathway proceeds by the oxidative cyclization of Pd(0) with aryne A generated from the silyl triflate to form palladacycle B (path a). Oxidative addition of 1 to this palladacycle forms Pd(IV) intermediate C. Reductive elimination gives rise to arylpalladium(II) intermediate E. However, we cannot rule out the possibility that Pd(0) inserts directly into the C–I bond of 1 to form intermediate D, which then undergoes carbopalladation of the aryne A to give rise to intermediate E (path b). This pathway has been suggested by experiments in our earlier work on the synthesis of fused polycyclic aromatics by the palladium-catalyzed annulation of arynes by aryl halides. Arylpalladium intermediate E can then add the carbon–palladium bond across the aldehyde to produce a palladium(II) alkoxide F, which can undergo β-hydride elimination to produce the fluorenone product (path d). Alternatively, intermediate E can undergo oxidative addition of the aldehyde C–H bond to form palladium(IV) intermediate G, followed by elimination of HI, and regeneration of the Pd(0) catalyst by further reductive elimination to the fluoren-9-one (path c). A similar mechanism involving oxidative addition of the aldehyde to an organopalladium(II) intermediate has been proposed for the palladium-catalyzed reactions of o-bromobenzaldehyde with methyl acrylate. However, there does not appear to be any particular precedent favoring any of these pathways.
